A condensed metabolic map describing d-xylose oxidation via the Weimberg pathway
Exploring d-xylose oxidation in Saccharomyces cerevisiae through the Weimberg pathway. Lisa Wasserstrom, et al. AMB Express. 2018;8:33. PMC5838027, F1

A condensed metabolic map describing d-xylose oxidation via the Weimberg pathway. Five enzymatic reactions convert d-xylose to α-ketoglutarate that enter the central cellular metabolism via the TCA cycle. For comparison, the oxido-reduction of d-xylose to d-xylulose through the oxido-reduction pathway (XR/XDH) is also shown. Required cofactors (ATP, NADH or NADPH) are indicated for the two xylose pathways while the central cellular metabolism is presented in a simplified scheme. XR xylose reductase, XDH xylitol dehydrogenase, XK xylulose kinase, TCA cycle tricarboxylic acid cycle

Candidate Homo sapiens genes, from OCR of the figure and alias matching: XK, XDH
